Reaction: GDP + tRNA(Asp)-O-5''-beta-D-mannosylqueuosine = GDP-alpha-D-mannose + tRNA(Asp)-queuosine
Not balanced or not checked.
Compounds:
- GDP (MNXM1103285; chebi:58189), C10H12N5O11P2, charge -3, SMILES NC1=NC2=C(N=CN2[C@@H]2O[C@H](COP(=O)([O-])OP(=O)([O-])[O-])[C@@H](O)[C@H]2O)C(=O)N1
- tRNA(Asp)-O-5''-beta-D-mannosylqueuosine (MNXM1104933; seedM:cpd12565)
- GDP-alpha-D-mannose (MNXM1104188; chebi:57527), C16H23N5O16P2, charge -2, SMILES NC1=NC2=C(N=CN2[C@@H]2O[C@H](COP(=O)([O-])OP(=O)([O-])O[C@H]3O[C@H](CO)[C@@H](O)[C@H](O)[C@@H]3O)[C@@H](O)[C@H]2O)C(=O)N1
- tRNA(Asp)-queuosine (MNXM729086; seedM:cpd12220)

The same reaction in each source database:
- ModelSEED: GDP-mannose + tRNA(Asp)-queuosine = GDP + tRNA(Asp)-O-5''-beta-D-mannosylqueuosine

Names: GDPmannose:tRNA(Asp)-quenosine O-5''-beta-D-mannosyltransferase; R04082; tRNA-queuosine alpha-mannosyltransferase
EC numbers: 2.4.1.110 (tRNA-queuosine alpha-mannosyltransferase)
Source identifiers: ModelSEED rxn06582
MetaNetX MNXR148547
